References for The SphH Hemolysin (SphH) Family (TC 1.C.67)

Lee, S.H., S. Kim, S.C. Park, and M.J. Kim. (2002). Cytotoxic activities of Leptospira interrogans hemolysin SphH as a pore-forming protein on mammalian cells. Infect. Immun. 70: 315-322.
Li, Q., N. Chen, C. Liu, Z. Zhao, M. Huang, J. Li, and G. Yang. (2025). β-hemolysin impairs oxygen transport without causing hemolysis. Virulence 16: 2490208.